Type: small molecule
Organism: Homo sapiens

Targets:
1. [this small molecule] up-regulates the quantity of dolichyl phosphate(2-) (small molecule) as its precursor. PMID 15635094

Regulator: dolichyl beta-D-mannosyl phosphate(1-)
Identifier: CHEBI:58211